Kinase: Enpp1 (ectonucleotide pyrophosphatase/phosphodiesterase 1)
Organism: Rattus norvegicus
Source: PhosphoSitePlus kinase-substrate dataset
Notation: residue and position, then seven residues on each side, with modifiable residues in lower case

Substrates (1):
- Enpp1 (ectonucleotide pyrophosphatase/phosphodiesterase 1): T238 RPVYPTktFPNHYSI in Phosphodiest (in vitro)
